MIR3166 (Homo sapiens): relations recorded in Comparative Toxicogenomics Database

MIR3166 is affected by decabromodiphenyl ether [PMID 34166751].